Candidate Homo sapiens genes, from OCR of the figure and alias matching: DHCR7, MVD, HMGCR, FAS
Candidate Mus musculus genes, from OCR of the figure and alias matching: Dhcr7, Mvd, Hmgcr, Fas

Caption: STAs and MET for the treatment of DENV and ZIKV infections. (A) STAs and MET inhibit DENV infection in hepatocytes. STAs interfere with cholesterol biosynthesis pathways through competitive inhibition of HMGCR, affecting viral replication, morphogenesis, and progeny during infections in liver cells. STAs enhance the innate immune response by inhibiting isoprenoid synthesis. MET activates the AMPK pathway, which has many downstream targets. MET reduces cholesterol and fatty acid synthesis directly (enzyme inactivation) and via the SREBP pathway. MET also induces the interferon-mediated response via AMPK. Both drugs enhance the innate immune response by connecting the mevalonate pathway and the interferon response in specific cell types. (B) MET and neuropathogenesis in the brain of ZIKV-infected mice. It has been suggested that ZIKV can up-or down-regulate cell type-dependent AMPK activity. Activation of AMPK by MET could have a dual effect: counteracting infection in tissues where the virus down-regulates AMPK activity and contributing to the pathology and cell death of tissues where AMPK activation favors viral replication. It has been hypothesized that MET could contribute to apoptosis in neuronal cells.
Paper: Anti-flavivirus Properties of Lipid-Lowering Drugs. Carlos Noe Farfan-Morales, et al. Front Physiol. 2021;12:749770. PMC8529048, F2
Pathway figure: Anti-flavivirus Properties of Lipid-Lowering Drugs
